Organism: Homo sapiens

Receptors in cell-cell communication lists:
1. LRRC4 (Leucine-rich repeat-containing protein 4): listed by Baccin 2019 (via LIANA), CellTalkDB, Cellinker (via LIANA), ConnectomeDB2025, EMBRACE (via LIANA), LIANA consensus, LRdb, NicheNet v2, OmniPath ligrecextra, Ramilowski 2015, connectomeDB2020, iTALK; secreted ligand; inferred from the human pair; literature supported; stimulation; PMID 17973922, 21946559, 25411505, 19467332
2. LRRC4C (Leucine-rich repeat-containing protein 4C): listed by CellTalkDB, EMBRACE (via LIANA), LIANA consensus, LRdb, NicheNet v2, OmniPath ligrecextra, Ramilowski 2015, iTALK; putative; PMID 32196115

Ligand: NTNG2
Protein name: Netrin-G2